Curated chemical-gene interactions, Comparative Toxicogenomics Database
Organism: Danio rerio

The compound results in decreased expression of mRNA:
- acin1a, acin1b, acta1b, actn3a, ago4, akap12b, akap17a, ankrd11, anp32a, anp32b, apoc1, apoeb, apom, arf2b, arpc2, asb11, atp13a1, atp2b1a, atp5f1d, atp5mc1, atp5mc3a, atp5mf, mt-atp6, bambia, baz1a, blf, bmp7a, btf3l4, bub3, calm3a, capza1b, cavin4b, ccnd1, cdc25b, cdkal1, cdkn1ca, cdx4, cebpb, cfl2, ckma, ckmb, cldni, clk4a, cmpk1, col1a1a, col1a1b, mt-co1, mt-co3, cxcr4a, cyc1, mt-cyb, ddx3xb, ddx5, dido1, dkc1, dlx3b, dnajc21, dnmt3bb.1, drll.3, eif1axb, eif1b, eno3, ep400, epyc, etfb, fgfr3, fth1a, fthl27, gata2a, grhl3, gtf2f1, h2ax, h3f3d, hapln4, hbae3, hbbe1.2, hbbe3, hes6, hirip3, hmgb2a, hmgn2, hnrnpabb, hnrnpr, hoxb10a, hsp90aa1.2, hspa4a, ilf3b, inka1a, itm2cb, iws1, jpt2, kctd15a, khdrbs1a, khdrbs1b, llgl2, lrwd1, lsm3, map4k4, mapre1b, marcksl1b, mfap1, mkrn4, mmgt1, mob4, mplkip, mta2, mybpc2b, myhz1.1, myhz1.2, myhz1.3, myhz2, myl1, mylpfa, mylz3, naxe, ncor1, mt-nd1, mt-nd2, mt-nd3, mt-nd4, mt-nd4l, mt-nd5, ndufa1, neb, net1, nipblb, p4hb, pa2g4a, pnn, ppib, ppm1da, prkci, prmt1, psip1b, psmb4, psmb6, psmb7, psmc3, ptmaa, pvalb1, pvalb2, pvalb4, rab11fip1b, rac3b, rbm26, rbm4.2, rbm4.3, rbp4, rlim, rps23 (PMID 30157643)
- ryr3, selenof, sema3b, sephs1, serp1, setb, setd1a, shisa2a, slc25a55a, smc4, smu1a, snrpa1, sox10, sox11a, srcap, srsf1a, srsf1b, srsf3b, srsf5a, stk35l, sumo3a, szl, tagln2, tbx2a, tdgf1, tent5ba, tfap2c, tmem33, tnks1bp1, tnni2a.4, tnnt3a, tnnt3b, tp63, tpma, tpra, tsc22d1, tuba1b, tuba8l4, tubb2b, tyrp1a, u2surp, vcp, vgll4l, vox, wee1, ybx1, ywhabl, znfl2a (PMID 30157643)

The compound results in increased expression of mRNA:
- aclya, acp5a, aimp2, akt1s1, aldoaa, aldob, ankrd28b, anxa1a, anxa1b, ap1b1, arl4aa, arpc3, asf1bb, asz1, bcas3, bmb, bokb, brd9, buc, ca15b, camlg, caprin1b, cav1, ccnp, cdc34a, cdc45, cep85, cep97, cetn3, chchd6b, cisd1, cisha, cldnd, cldng, cnot8, cntrob, coil, ctsc, ctss2.1, cygb1, dcaf11, dcun1d3, ddx21, desi2, dnajc18, ect2, eif4e1b, eif4ebp2, elovl7a, enc3, fam135a, mims2, fbp1b, fbxo43, fhdc3, FOXK2, fzd7a, gfod2, gpia, gpx4b, gtpbp4, hmgcl, hsp90ab1, id1, id3, insig1, katnbl1, kif2c, kifc3, klhdc10, klhl8, kpna7, krt17, krt18a.1, krt5, krt8, ksr1b, llgl1, lonrf1, lpcat4, lsp1a, macroh2a2, mdm4, mettl14, mid1ip1l, micos10, mllt1a, mrps30, mvp, mylipa, myog, naxd, ndufa8, nop53, npc2.1, npm1b, nsa2, nt5dc2, nup93, nupr1a, nxnl2, orc2, org, p4ha1b, p4ha2, pdcd4b, pdcd6ip, pdia6, pdpk1b, pfkfb4b, pif1, pigm, pigo, pkdccb, pkma, plekhm1, plod1a, pno1, pnrc2, polr3c, ppdpfb, ppil1, ppp1r35, prkcsh, prpf4, ptbp1b, ptgr1.1, pvalb9, rad23b, rbbp4, rfwd3, rpain, rpl13a, rpl17, rpl3, rpl34, rpl38, rps12, rps20, rps6kal, rrp9, rsl24d1, rsrc2, sdc4, selenok, senp2, sepsecs, serpinh1b, sesn3, slc13a4 (PMID 30157643)
- slc25a38b, slc25a51b, slc30a4, slc38a5b, slc3a2a, slc43a2b, snrnp40, sod1, spsb1, srsf10b, ssh2a, ssr2, stk11, stom, sufu, tada2a, tmem108, tmem131l, cdc50ab, tmem30b, tpt1, tradd, triobpb, trmt9b, tubb4bb, tubgcp5, tyw3, u2af1, ube2s, ubr5, ubtfl, uckl1b, unga, usp37, zar1l, zdhhc1, zfand6, zfp36l2, znf395a (PMID 30157643)

The compound affects the expression of mRNA:
- atp5f1b, cox17, cst3, eef1a1l1, eef2b, hnrnpdl, hsp90b1, mcrs1, ndufs7, nup50, pclaf, ppp4r3b, rps9, sephs3, sox9b, stm, tuba5, txnrd3, uqcr10, vdac2 (PMID 30157643)

Effects on cell and tissue processes:
- 4'-hydroxychalcone inhibits the reaction [the compound results in decreased chordate embryonic development], in Embryo, Nonmammalian (PMID 30157643)
- the compound results in decreased chordate embryonic development, in Embryo, Nonmammalian (PMID 29259843, 30157643)
- the compound results in decreased determination of dorsal identity, in Embryo, Nonmammalian (PMID 29259843)
- 4'-hydroxychalcone inhibits the reaction [the compound results in decreased dorsal/ventral pattern formation], in Embryo, Nonmammalian (PMID 30157643)
- the compound results in decreased dorsal/ventral pattern formation, in Embryo, Nonmammalian (PMID 30157643)
- the compound results in decreased regulation of SMAD protein signal transduction, in Embryo, Nonmammalian (PMID 30157643)

Compound: dorsomorphin (MeSH C516138)
